Reaction: (S)-lactate (MNXM1371363) + ubiquinone-2 (MNXM723089) = ubiquinol-8 (MNXM191) + pyruvate (MNXM23)
Not balanced or not checked.

The same reaction in each source database:
- ModelSEED: L-Lactate + Q = Pyruvate + Ubiquinol-8

Names: L-Lactate dehydrogenase (ubiquinone); L-LACD2

Source identifiers: ModelSEED rxn13848
MetaNetX MNXR144887
